Organism: Yersinia pestis (strain Pestoides F)

Sub-pathway: spermidine from putrescine
Step 1 of 1: Polyamine aminopropyltransferase, gene speE (YPDSF_2944), UniProt A4TPU4, EC 2.5.1.16
  S-adenosyl 3-(methylsulfanyl)propylamine + putrescine = S-methyl-5'-thioadenosine + spermidine + H(+) [RHEA:12721]
  Location: Cytoplasm
  Evidence for the pathway: by sequence model

Pathway: spermidine biosynthesis (amine and polyamine biosynthesis) in Yersinia pestis (strain Pestoides F).
